Organism: Citrobacter koseri (strain ATCC BAA-895 / CDC 4225-83 / SGSC4696)

Sub-pathway: pyridoxine 5'-phosphate from D-erythrose 4-phosphate
Step 1 of 5: D-erythrose-4-phosphate dehydrogenase, gene epd (CKO_04297), UniProt A8APE1, EC 1.2.1.72
  D-erythrose 4-phosphate + NAD(+) + H2O = 4-phospho-D-erythronate + NADH + 2 H(+) [RHEA:12056]
  Location: Cytoplasm
  Evidence for the pathway: by sequence model
Step 2 of 5: Erythronate-4-phosphate dehydrogenase, gene pdxB (CKO_00466), UniProt A8ADQ9, EC 1.1.1.290
  4-phospho-D-erythronate + NAD(+) = (R)-3-hydroxy-2-oxo-4-phosphooxybutanoate + NADH + H(+) [RHEA:18829]
  Location: Cytoplasm
  Function: Catalyzes the oxidation of erythronate-4-phosphate to 3-hydroxy-2-oxo-4-phosphonooxybutanoate.
  Evidence for the pathway: by sequence model
Step 3 of 5: Phosphoserine aminotransferase, gene serC (CKO_02165), UniProt A8AIH6, EC 2.6.1.52
  O-phospho-L-serine + 2-oxoglutarate = 3-phosphooxypyruvate + L-glutamate [RHEA:14329]
  4-(phosphooxy)-L-threonine + 2-oxoglutarate = (R)-3-hydroxy-2-oxo-4-phosphooxybutanoate + L-glutamate [RHEA:16573]
  Cofactors: pyridoxal 5'-phosphate
  Location: Cytoplasm
  Evidence for the pathway: by sequence model
Step 4 of 5: 4-hydroxythreonine-4-phosphate dehydrogenase, gene pdxA (CKO_03328), UniProt A8ALP8, EC 1.1.1.262
  4-(phosphooxy)-L-threonine + NAD(+) = 3-amino-2-oxopropyl phosphate + CO2 + NADH [RHEA:32275]
  Cofactors: Zn(2+), Mg(2+), Co(2+)
  Location: Cytoplasm
  Evidence for the pathway: by sequence model

Pathway: pyridoxine 5'-phosphate biosynthesis (cofactor biosynthesis) in Citrobacter koseri (strain ATCC BAA-895 / CDC 4225-83 / SGSC4696).
